# Malate dehydrogenase, mitochondrial (MDH1, YKL085W, UniProt P17505)

Organism: Saccharomyces cerevisiae S288C
EC: 1.1.1.37
Location: Mitochondrion matrix
General function: Involved in oxidoreductase activity, acting on the CH-OH group of donors, NAD or NADP as acceptor
Specific function: (S)-malate + NAD(+) = oxaloacetate + NADH

## Pathways
Pyruvate metabolism (PW002447); Citrate cycle (TCA cycle) (ec00020); Glyoxylate and dicarboxylate metabolism (ec00630); Methane metabolism (ec00680); Pyruvate metabolism (ec00620)

## Reactions
NAD + (S)-malate(2-) <=> NADH + hydron + Oxalacetic acid

## Metabolites
NAD; NADH; Oxalacetic acid; (S)-Malic acid; NAD(+); hydron

## Gene Ontology
Function: L-malate dehydrogenase activity; catalytic activity; malate dehydrogenase activity; binding; oxidoreductase activity; oxidoreductase activity, acting on CH-OH group of donors; oxidoreductase activity, acting on the CH-OH group of donors, NAD or NADP as acceptor
Process: dicarboxylic acid metabolic process; metabolic process; malate metabolic process; cellular metabolic process; primary metabolic process; carbohydrate metabolic process; oxidation reduction; organic acid metabolic process; oxoacid metabolic process; carboxylic acid metabolic process; cellular carbohydrate metabolic process

## References
PMID 3072021, PMID 8196765, PMID 3552052, PMID 11502169, PMID 14562106, PMID 17761666